Repaglinide Action Pathway (SMP0000454, PW000433)

Organism: Homo sapiens
Category: Metabolite Pathway / Drug Action

Summary:
Repaglinide is a non-sulfonylurea insulin secretagogue used in the treatment of type 2 diabetes. As the name of the drug class suggests, repaglinide acts on pancreatic beta-cells to stimulate insulin secretion. Under physiological conditions, insulin secretion from beta-cells is mediated by elevated glucose concentration in the blood. Glucose enters the cell via GLUT2 (SLC2A2) transporters. Once inside the cell, glucose is metabolized to produce ATP. High concentration of ATP will inhibit ATP-dependent potassium channels (ABCC8), which depolarizes the cell. Depolarization causes opening of voltage-gated calcium channels, allowing calcium to enter cell. High intracellular calcium subsequently stimulate vesicle exocytosis and insulin secretion. Repaglinide stimulate insulin secretion in a glucose-sensitive manner by inhibiting ATP-dependent potassium channels. As a result, there tends to be a lesser likelihood of hypoglycemia with repaglinide therapy compared to sulfonylureas.

Steps:
1. Transport: Potassium [Cytoplasm] => Potassium [Extracellular Space]; transporter: ATP-binding cassette sub-family C member 8 (ABCC8)
2. Transport: D-Glucose [Extracellular Space] => D-Glucose [Cytoplasm]; transporter: Solute carrier family 2, facilitated glucose transporter member 2 (SLC2A2)
3. Transport: Insulin (INS) [Cytoplasm] => Insulin (INS) [Extracellular Space]
4. Transport: Calcium [Extracellular Space] => Calcium [Cytoplasm]; transporter: L type Calcium channel (CACNA2D2, CACNB1, CACNA1A)

Regulation:
Inhibition (-): Adenosine triphosphate [Cytoplasm]; ATP Inhibition of ABCC8; ATP-binding cassette sub-family C member 8 (ABCC8) [Cytoplasm]
Inhibition (-): ATP-binding cassette sub-family C member 8 (ABCC8) [Cell Membrane]; Repaglinide [Cell Membrane]; Repaglinide Inhibition of ATP-binding cassette sub-family C member 8
Activation (+): Depolarization

Linked pathways:
Depolarization; Glycolysis (SMP0000040) via Adenosine triphosphate, D-Glucose; ATP Inhibition of ABCC8; Repaglinide Inhibition of ATP-binding cassette sub-family C member 8

Proteins:
ATP-binding cassette sub-family C member 8 (ABCC8, Q09428); Insulin (INS, P01308); Voltage-dependent calcium channel subunit alpha-2/delta-2 (CACNA2D2, Q9NY47); Voltage-dependent P/Q-type calcium channel subunit alpha-1A (CACNA1A, O00555); Solute carrier family 2, facilitated glucose transporter member 2 (SLC2A2, P11168); Voltage-dependent L-type calcium channel subunit beta-1 (CACNB1, Q02641)

Metabolites:
Adenosine triphosphate; Calcium; D-Glucose; Potassium; Repaglinide

References:
PMID 11728565, PMID 18220763, PMID 21671119, PMID 16554811, PMID 7716548, PMID 3399500, PMID 14702039, PMID 16641997, PMID 11176968, PMID 10049321